TNFSF8 (Homo sapiens): relations recorded in Comparative Toxicogenomics Database
This database curates links between chemicals and genes. Its gene-to-gene pairs are inferred by rule, often only because both genes are linked to the same chemical, so the cited papers may not show a direct effect.

TNFSF8 has its expression controlled by TNF [PMID 30096344].
TNFSF8 is affected by 3,3'-diindolylmethane [PMID 22514694]; 3-chloropropane-1,2-diol [PMID 28070108]; Arsenic [PMID 19962721]; Arsenic Trioxide [PMID 15761015, 17530438]; CGP 52608 [PMID 28238834]; N(alpha)-methyl-L-tryptophan [PMID 22595364, 31054353]; S-(1,2-dichlorovinyl)-L-cysteine [PMID 35811015]; atrazine [PMID 18585445]; benzo[a]pyrene [PMID 27901495]; cadmium atom [PMID 35301059]; erlotinib hydrochloride [PMID 24979617]; fluoride salt [PMID 19962721]; gemcitabine [PMID 24979617]; lipopolysaccharide [PMID 35811015]; motexafin gadolinium [PMID 16357179]; nickel atom [PMID 24768652, 25583101]; paraquat [PMID 18836921]; phorbol 13-acetate 12-myristate [PMID 9933429]; silver molecular entity [PMID 30096344]; sodium arsenite [PMID 28589171]; valproic acid [PMID 23179753, 24383497, 25979313, 26272509]; zinc acetate [PMID 16357179]; zoledronic acid [PMID 20977926].
TNFSF8 is in a complex with RORA.